# LRRK2 (leucine rich repeat kinase 2)

Organism: Homo sapiens
Source: iPTMnet

Substrates (phosphorylation sites) (26):
- RAB29 (RAB29, member RAS oncogene family): S72 (UniProt); T71 (UniProt); PMID 29212815
- RAB35 (RAB35, member RAS oncogene family): T72 (UniProt); PMID 23186163
- RAB10 (RAB10, member RAS oncogene family): T73 (SIGNOR); T73 (UniProt); PMID 26824392
- HIF1A (hypoxia inducible factor 1 subunit alpha): S797 (RLIMS-P); PMID 26751287
- RIPK2 (receptor interacting serine/threonine kinase 2): S176 (UniProt); PMID 16824733
- RAB43 (RAB43, member RAS oncogene family): T82 (UniProt); PMID 29125462
- LRRK2 (leucine rich repeat kinase 2): S1292 (neXtProt); S1403 (neXtProt); S2032 (neXtProt); T1343 (neXtProt); T1368 (neXtProt); T1404 (neXtProt); T1410 (neXtProt); T1452 (neXtProt); T1491 (neXtProt); T1503 (neXtProt); T1967 (neXtProt); T1969 (neXtProt); T2031 (neXtProt); T2035 (neXtProt); S1292 (RLIMS-P); T1348 (RLIMS-P); T1349 (RLIMS-P); T1357 (RLIMS-P); T1491 (RLIMS-P); T2483 (RLIMS-P); S1403 (SIGNOR); S2032 (SIGNOR); T1404 (SIGNOR); T1410 (SIGNOR); T1491 (SIGNOR); T1967 (SIGNOR); T1969 (SIGNOR); T2031 (SIGNOR); T2035 (SIGNOR); PMID 23241745, 19824698, 21806997, 18397888, 19733152, 21060682, 20108944, 20595391, 25009464, 26251043, 27297049, 23924436
- SH3GL2 (SH3 domain containing GRB2 like 2, endophilin A1): S75 (SIGNOR); PMID 22998870
- RAB3B (RAB3B, member RAS oncogene family): T86 (UniProt); PMID 29125462
- SNAPIN (SNAP associated protein): T117 (neXtProt); T117 (SIGNOR); PMID 23949442
- RAB8B (RAB8B, member RAS oncogene family): T72 (UniProt); PMID 29125462
- EIF4EBP1 (eukaryotic translation initiation factor 4E binding protein 1): T37 (neXtProt); T46 (neXtProt); PMID 18701920
- RAB8A (RAB8A, member RAS oncogene family): T72 (UniProt); PMID 26824392
- PRDX3 (peroxiredoxin 3): T146 (neXtProt); T146 (SIGNOR); PMID 21850687
- RAB5C (RAB5C, member RAS oncogene family): S85 (UniProt); PMID 29125462
- RAB3C (RAB3C, member RAS oncogene family): T94 (UniProt); PMID 29125462
- RAB5B (RAB5B, member RAS oncogene family): S84 (UniProt); PMID 29125462
- ARHGEF7 (Rho guanine nucleotide exchange factor 7): T127 (SIGNOR); T164 (SIGNOR); PMID 21048939
- SNCA (synuclein alpha): S129 (SIGNOR); PMID 19576176
- RAB5A (RAB5A, member RAS oncogene family): S84 (UniProt); PMID 29125462
- RAB3A (RAB3A, member RAS oncogene family): T86 (UniProt); PMID 26824392
- RAB12 (RAB12, member RAS oncogene family): S106 (UniProt); PMID 23186163
- AKT1 (AKT serine/threonine kinase 1): S473 (neXtProt); S473 (SIGNOR); PMID 21658387, 24916379
- MSN (moesin): T558 (neXtProt); T558 (SIGNOR); PMID 17447891, 8537411
- RAB3D (RAB3D, member RAS oncogene family): T86 (UniProt); PMID 29125462
- HDAC3 (histone deacetylase 3): S424 (RLIMS-P); PMID 27798112
